Tfip11 (MGI:MGI:1930075)
GO-CAM causal activity model. Organism: Mus musculus.

Other statements:
- Tfip11 (located in cytoplasm) [PMID 12533513]
- Tfip11 (located in extracellular matrix) [PMID 10806191]
- Tfip11 (located in nucleus) [PMID 12533513]